# ARF1A1C, ADP-ribosylation factor 1 (Arabidopsis thaliana)

Lipid-related gene in the LIPID MAPS Proteome Database (LMP009793). Gene ID 819330. UniProt P36397.

Synonyms: ADP-RIBOSYLATION FACTOR; ARF1A1C; T8I13.1
Alternate names: ADP-ribosylation factor 1
Summary: Gene encoding ADP-ribosylation factor and similar to other ARFs and ARF-like proteins. Members of this family are known to be essential for vesicle coating and uncoating and functions in GTP-binding. The gene is shown to play a role in cell division, cell expansion and cellulose production using antisense construct.
Enzyme Regulation: Activated by AGD7 and AGD10. {ECO:0000269 PubMed:16731582, ECO:0000269 PubMed:17307897}.
Function: GTP-binding protein involved in protein trafficking; required for the sequence-specific vacuolar sorting route to the lytic vacuole, for the ER-to-Golgi transport and for the Golgi- derived transport to the plasma membrane. Involved in the recruitment of COPI and GDAP1 to membranes. {ECO:0000269 PubMed:12177464, ECO:0000269 PubMed:12182707, ECO:0000269 PubMed:12724547, ECO:0000269 PubMed:15659621, ECO:0000269 PubMed:17307898}.
Similarity: Belongs to the small GTPase superfamily. Arf family. {ECO:0000305}.
Subcellular Location: Golgi apparatus. Endosome.
Subunit: Interacts with AGD7 and GDAP1. GDP-locked form interacts with cytosolic tail of p24 proteins. {ECO:0000269 PubMed:15125774, ECO:0000269 PubMed:17307897, ECO:0000269 PubMed:17307898}.
KEGG pathways: Endocytosis
Reactome pathways: COPI Mediated Transport; Clathrin derived vesicle budding; Synthesis of PIPs at the Golgi membrane
GO function: GTP binding (ISS); phospholipase activator activity (TAS)
GO process: positive regulation of catalytic activity (TAS); protein transport (IEA); small GTPase mediated signal transduction (IEA); vesicle-mediated transport (IEA)
GO component: Golgi apparatus (IDA); endosome (IEA)
Domains: P-loop containing nucleoside triphosphate hydrolase; Small GTP-binding protein domain; Small GTPase superfamily, ARF type; Small GTPase superfamily, ARF/SAR type